Reaction: dZMP + ATP = dZDP + ADP
Mass and charge balanced.

The same reaction in each source database:
- KEGG: dZMP + ATP <=> dZDP + ADP
- MetaCyc: ATP + dZMP => ADP + dZDP
- Rhea: dZMP + ATP = dZDP + ADP

Names: guanylate kinase
EC numbers: 2.7.4.8 (guanylate kinase)
Source identifiers: KEGG R12852, MetaCyc RXN-22498, Rhea 67640
MetaNetX MNXR200958
